hsa-miR-5696
Homo sapiens, miRTarBase

Content: experimentally tested microRNA to target interactions; genes are those of the organism named

Weak evidence from HITS-CLIP, PMID 19536157 (16):
EN2, FCMR, FUT9, NCAPG, RBM41, SEC24A, SLC5A12, SMIM14, TADA2A, TENM1, TMEM72, TXNDC17, UFL1, VPS53, YWHAH, ZNF264

Weak evidence from HITS-CLIP, PMID 21572407 (1):
TSPAN6

Weak evidence from HITS-CLIP, PMID 23313552 (1):
- MRPS30 (mitochondrial ribosomal protein S30)

Weak evidence from HITS-CLIP, PMID 23824327 (57):
TIGD2, MAP3K7, ZBTB7A, TGFBRAP1, ZNF362, PSPH, RBBP4, PCLAF, PKIA, HLA-DRB1, DCP2, ZCCHC2, MDC1, NAV2, SHMT1, CDK13, ZNF514, ZBTB33, ARFGEF2, SLC41A1, LIMS3, DPH3, AZI2, ATP9A, TMEM236,
ALKBH4, YAE1, TNFSF8, APP, PROK2, EID1, CD44, TBCA, TRAPPC13, GTF2H5, MDGA2, MAPK14, APPL1, GPR26, PPP2R1B, AKIP1, PNRC1, FAAP24, POFUT4, LIMS4, CREB1, CHD4, CDKN2AIP, ADAMTS8, NLK,
HSD3B1, MAP3K2, LRATD2, LZIC, EPHB1, RAB11FIP1, MEAK7

Weak evidence from HITS-CLIP, PMID 27418678 (11):
- ACER3 (alkaline ceramidase 3)
- BASP1 (brain abundant membrane attached signal protein 1)
- CYFIP2 (cytoplasmic FMR1 interacting protein 2)
- DMXL1 (Dmx like 1)
- FZD2 (frizzled class receptor 2)
- GSKIP (GSK3B interacting protein)
- KCNK2 (potassium two pore domain channel subfamily K member 2)
- REEP5 (receptor accessory protein 5)
- SEMA3E (semaphorin 3E)
- TMEM233 (transmembrane protein 233)
- UQCRFS1 (ubiquinol-cytochrome c reductase, Rieske iron-sulfur polypeptide 1)

Weak evidence from HITS-CLIP, PMID 28735896 (1):
- MAML3 (mastermind like transcriptional coactivator 3)

Weak evidence from PAR-CLIP, HITS-CLIP, PMID 21572407 (1):
- SLC30A7 (solute carrier family 30 member 7)

Weak evidence from PAR-CLIP, PMID 20371350 (10):
ALG10B, PRKAG1, RCC2, DDAH1, RO60, HSPA1B, GLO1, MSL2, MAP3K21, FANCF

Weak evidence from PAR-CLIP, PMID 21572407 (16):
- BRAP (BRCA1 associated protein)
- CALM1 (calmodulin 1)
- CSRNP3 (cysteine and serine rich nuclear protein 3)
- DCTPP1 (dCTP pyrophosphatase 1)
- MAPK6 (mitogen-activated protein kinase 6)
- MDM2 (MDM2 proto-oncogene)
- MED17 (mediator complex subunit 17)
- PHIP (PHIP subunit of CUL4-Ring ligase complex)
- RAG1 (recombination activating 1)
- RPF2 (ribosome production factor 2 homolog)
- RPS6KA3 (ribosomal protein S6 kinase A3)
- RSRC1 (arginine and serine rich coiled-coil 1)
- SLC35D4 (solute carrier family 35 member D4)
- TM7SF3 (transmembrane 7 superfamily member 3)
- TMEM167A (transmembrane protein 167A)
- ZFP37 (ZFP37 zinc finger protein)

Weak evidence from PAR-CLIP, PMID 22012620 (15):
ANKRD50, CCDC25, MAGEL2, MPZL3, MTFR1L, OLAH, PLEK, PPIL3, SENP6, SSC5D, SYNM, TMEM220, TMLHE, TPR, ZNF331

Weak evidence from PAR-CLIP, PMID 22100165 (9):
BTD, CRACD, DEK, DIP2C-AS1, LBR, PRKAA2, SANBR, SMIM10, ZBTB37

Weak evidence from PAR-CLIP, PMID 22291592 (2):
- ARL6IP6 (ARF like GTPase 6 interacting protein 6)
- IPO7 (importin 7)

Weak evidence from PAR-CLIP, PMID 23446348 (6):
RAN AKAP8 ZMYM2 RPL9 KCTD15 INSYN1

Weak evidence from PAR-CLIP, PMID 23592263 (9):
TGOLN2, SPNS1, RNF11, NUFIP2, OLIG3, SMIM12, CDKN1B, XIAP, DNAJB4

Weak evidence from PAR-CLIP, PMID 24398324 (2):
SNRPB2, TLK1

Weak evidence from PAR-CLIP, PMID 26701625 (2):
- RNASEL (ribonuclease L)
- EIF1AD (eukaryotic translation initiation factor 1A domain containing)

Weak evidence from PAR-CLIP, PMID 27292025 (4):
CXCL5, EIF2S3, YY1, ZBTB34
